Automatic matches of the figure's words to Homo sapiens gene names (unchecked): PI3, H19, BDNF, TIMP2
Automatic matches of the figure's words to Mus musculus gene names (unchecked): H19, Bdnf, Timp2

Caption: Signal transduction related to transactivation of antioxidative genes regulated by ncRNAs. Nrf2 is a transcriptional factor that enters the nucleus in response to oxidative stress, resulting in increased expression of numerous neuroprotective genes. Nrf2 is regulated through the PI3K/Akt pathway, which plays key roles in regulating neuroprotection against oxidative stress. BDNF is a ligand of TrkB, which promotes neuronal survival and protects against apoptosis mediated through the PI3K/Akt pathway. BDNF can also bind to p75NTR—which was identified as a low-affinity nerve growth factor receptor—and BDNF can activate the NFκB pathway as well as the p38/JNK pathways. Boxes indicate miRNAs that target the signal transduction molecule, and the rounded rectangle indicates lncRNA.
Paper: The Role of Non-Coding RNAs in the Neuroprotective Effects of Glutathione. Chisato Kinoshita, et al. Int J Mol Sci. 2021 Apr;22(8):4245. PMC8073493, F2
Pathway figure: Non-Coding RNAs in the Neuroprotective Effects of Glutathione
